N-acetylneuraminate degradation in Aeromonas hydrophila subsp. hydrophila (strain ATCC 7966 / DSM 30187 / BCRC 13018 / CCUG 14551 / JCM 1027 / KCTC 2358 / NCIMB 9240 / NCTC 8049)

Class: Amino-sugar metabolism

Sub-pathway: D-fructose 6-phosphate from N-acetylneuraminate
Step 5 of 5: Glucosamine-6-phosphate deaminase, gene nagB (AHA_1526), UniProt A0KIG3, EC 3.5.99.6
  alpha-D-glucosamine 6-phosphate + H2O = beta-D-fructose 6-phosphate + NH4(+) [RHEA:12172]
  Regulation: Allosterically activated by N-acetylglucosamine 6-phosphate (GlcNAc6P).
  Function: Catalyzes the reversible isomerization-deamination of glucosamine 6-phosphate (GlcN6P) to form fructose 6-phosphate (Fru6P) and ammonium ion.
  Evidence for the pathway: by sequence model
